Mcl‐PHA production pathway in P. putida  KT2440 via fatty acid biosynthesis and competing fatty acid B‐oxidation pathway
Metabolic engineering of Pseudomonas putida for increased polyhydroxyalkanoate production from lignin. Davinia Salvachúa, et al. Microb Biotechnol. 2020 Jan;13(1):290-298. PMC6922519, F1

The mcl‐PHA production pathway in P. putida KT2440 via fatty acid biosynthesis and competing fatty acid β‐oxidation pathway. Red boxes indicate genes targeted for deletion, and green boxes indicate genes targeted for overexpression. AccA‐D, acetyl‐CoA carboxylase; FabD, malonyl CoA‐ACP transacylase; FabH, 3‐ketoacyl‐ACP synthase; FabG, 3‐ketoacyl‐ACP reductase; FabA and FabZ, 3‐hydroxyacyl‐ACP dehydratase; FabI and FabV, enoyl‐ACP reductase; FabB and FabF, 3‐oxoacyl‐ACP synthase; PhaG, hydroxyacyl‐ACP acyl‐transferase; AlkK, acyl‐CoA‐synthase; PhaC1 and PhaC2, PHA polymerases; PhaZ, PHA depolymerase; PhaJ, R‐specific enoyl‐CoA hydratase; FadB, enoyl‐CoA hydratase/3‐hydroxyacyl‐CoA dehydrogenase; FadA, 3‐ketoacyl‐CoA thiolase; FadE, acyl‐CoA dehydrogenase; FadD, long‐chain acyl‐CoA synthetase.

Candidate Homo sapiens genes, from OCR of the figure and alias matching: WDTC1, PIKFYVE, NDUFAB1, FADD
